Organism: Homo sapiens
Source: PhosphoSitePlus regulatory sites

Modified sites with a known effect (2):
- S58 phosphorylation: STSADNFsPDLRVLR | function: molecular association, regulation; intracellular localization | process: signaling pathway regulation | protein binding: RAB5A (disrupted); APPL (disrupted) | note: inhibits binding and targting to early endosomes, regulates endosomal shuttling;  enhances EGF signaling; localization of S58A mutant to early endosomal structures results in dephosphorylation of PI(3) | PMID 21372139; 23378027
- S631 phosphorylation: SSSERASsPAQCVTP | function: molecular association, regulation; intracellular localization | protein binding: RAB5A (induced); APPL (disrupted) | note: inhibits binding and targting to early endosomes, regulates endosomal shuttling | PMID 23378027

Protein: MTMR2 (myotubularin related protein 2)
Protein type: Carbohydrate Metabolism - fructose and mannose; Cofactor and Vitamin Metabolism - riboflavin; Cofactor and Vitamin Metabolism - thiamine; EC 3.1.3.64; EC 3.1.3.95; Motility/polarity/chemotaxis; PHOSPHATASE; Phosphatase, lipid; Protein phosphatase, tyrosine (non-receptor)
UniProt: Q13614
